The role of dimeric TIR platform for the inhibition and activation of MyD88 signaling pathway
Toll/Interleukin-1 Receptor Domain Dimers as the Platform for Activation and Enhanced Inhibition of Toll-like Receptor Signaling. Ota Fekonja, et al. J Biol Chem. 2012 Sep 7;287(37):30993-31002. PMC3438932, F7

Model of the role of dimeric TIR platform for the inhibition and activation of MyD88 signaling pathway. Left, monomeric and dimeric MyD88 TIR domains inhibit TLR signaling by binding to cytoplasmic TIR dimer of activated TLRs, preventing binding of MyD88. Tethered TIR dimer induce MyD88 oligomerization, which triggers assembly of the Myddosome complex. Right, model of the assembly of Myddosome induced by TLR dimerization: sequential addition of MyD88 through interactions with TIR of TLRs and TIRs of MyD88 assembles the DD complex and triggers phosphorylation of IRAK kinases.

Possible Homo sapiens genes, matched automatically to the figure's text: MYD88, IRAK4, IRAK1, IRAK2
